Drug group: Vatinoxan
KEGG drug group DG02987

Members:
* D11320  Vatinoxan (USAN)
* D11321  Vatinoxan hydrochloride (USAN)
